Possible Homo sapiens genes, matched automatically to the figure's text: BRCA1, RAD51, RNF168, KEAP1, TRIM23, TBK1, CGAS, ULK1

Caption: Autophagy mediates the crosstalk of oxidative stress with the Keap1-NRF2 antioxidative response, the DNA damage response, and the cGAS-STING-mediated antitumor immune response.ROS are produced by various stresses, such as viral infections, cancer chemotherapeutic drug treatments, and cancer hypoxia, as well as by signaling pathways triggered by oncogenic viral proteins. Different levels of ROS result in distinct outcomes, through the activation of: 1) DDR. p62-mediated selective autophagy is induced by ROS and promotes DNA repair in cancer cells, conferring to drug resistance. massive DNA damage that cannot be repaired causes cell death;2) antioxidative response. The master antioxidant transcription factor NRF2 remains at low protein levels. ROS promote the accumulation and activation of NRF2 in an autophagy-dependent manner. Activated NRF2 induces the expression of a pool of target genes, including p62 that is required for the induction of p62-mediated selective autophagy; and 3) DNA sensing pathways, with the cGAS-STING pathway being the major one. p62-mediated selective autophagy suppresses the cGAS-STING-mediated signaling, and in turn, the cGAS-STING pathway promotes p62-mediated selective autophagy.
Paper: How Oncogenic Viruses Exploit p62-Mediated Selective Autophagy for Cancer Development. Shunbin Ning, et al. Ann Immunol Immunother. ;3(1):134. PMC8496745, F1
Pathway figure: How Oncogenic Viruses Exploit p62-Mediated Selective Autophagy for Cancer Development
